CCT6B (Homo sapiens): relations recorded in Comparative Toxicogenomics Database

CCT6B is affected by N(alpha)-methyl-L-tryptophan [PMID 31054353]; aflatoxin B1 [PMID 22100608]; benzene [PMID 19162166]; benzo[a]pyrene [PMID 32234424]; bisphenol A [PMID 33376534]; butanal [PMID 26079696]; cisplatin [PMID 27392435]; ivermectin [PMID 32959892]; methylmercury chloride [PMID 28001369]; resorcinol [PMID 22623647]; silicon dioxide [PMID 25351596, 25895662]; thimerosal [PMID 27188386].